gap 27 peptide
Mus musculus, Comparative Toxicogenomics Database, MeSH C455880

Interactions in context:
- gap 27 peptide inhibits the reaction [Cisplatin results in increased expression of GJA1 protein] (PMID 34785303)
- gap 27 peptide inhibits the reaction [Vincristine results in increased expression of GJA1 mRNA] (PMID 34286406)
- gap 27 peptide inhibits the reaction [Vincristine results in increased expression of GJA1 protein] (PMID 34286406)
- gap 27 peptide inhibits the reaction [Cisplatin results in decreased expression of GPX4 protein] (PMID 34785303)
- gap 27 peptide inhibits the reaction [Cisplatin results in increased expression of HAVCR1 mRNA] (PMID 34785303)
- gap 27 peptide inhibits the reaction [Vincristine results in increased secretion of IL1B protein] (PMID 34286406)
- gap 27 peptide inhibits the reaction [Vincristine results in increased secretion of IL6 protein] (PMID 34286406)
- gap 27 peptide inhibits the reaction [Cisplatin results in increased expression of LCN2 mRNA] (PMID 34785303)
- gap 27 peptide inhibits the reaction [Cisplatin results in increased expression of PTGS2 mRNA] (PMID 34785303)
- gap 27 peptide inhibits the reaction [Cisplatin results in increased expression of PTGS2 protein] (PMID 34785303)
- gap 27 peptide inhibits the reaction [Cisplatin results in decreased expression of SLC7A11 protein] (PMID 34785303)

Effects on cell and tissue processes:
- gap 27 peptide inhibits the reaction [[Cisplatin affects cellular iron ion homeostasis] which results in increased abundance of Iron], in Kidney (PMID 34785303)
- gap 27 peptide inhibits the reaction [[Cisplatin affects glutathione metabolic process] which results in decreased abundance of Glutathione], in Kidney (PMID 34785303)
